A compound

Properties:
- Formula: C11H9Cl2NO2
- Exact mass: 257.0010
- Mol weight: 258.10

Classification:
- Pesticides > Obsolete pesticides > Herbicides > Carbanilate herbicides

The compound described above: Barban
KEGG compound C19059

Cross-references:
- CAS: 101-27-9
- PubChem: 124489731
- ChEBI: 33421
